Glucose-6-phosphate isomerase (gene GPI, UniProt P06744, HMDBP00806, locus 19q13.1); also called AMF, Autocrine motility factor, GPI, NLK, Neuroleukin, PGI, PHI, Phosphoglucose isomerase, Phosphohexose isomerase, SA-36, Sperm antigen 36

Organism: Homo sapiens
Type: enzyme
EC: 5.3.1.9, 5.1.3.-
Location: Cytoplasm; Secreted
General function: Involved in glucose-6-phosphate isomerase activity
Specific function: Besides it's role as a glycolytic enzyme, mammalian GPI can function as a tumor-secreted cytokine and an angiogenic factor (AMF) that stimulates endothelial cell motility. GPI is also a neurotrophic factor (Neuroleukin) for spinal and sensory neurons.
Domains: PGI (PF00342)

Reactions:
Glucose 6-phosphate = Fructose 6-phosphate (experimental data)
Glucose 6-phosphate = beta-D-Glucose 6-phosphate (experimental data; R02739)
Glucose 6-phosphate = Beta-D-Fructose 6-phosphate (experimental data; R02740)
beta-D-Glucose 6-phosphate = Beta-D-Fructose 6-phosphate (experimental data; R03321)

Associated metabolites:
D-Glucose; Glucose 6-phosphate; Fructose 6-phosphate; beta-D-Glucose 6-phosphate; Beta-D-Fructose 6-phosphate

Pathways:
Amino sugar and nucleotide sugar metabolism (map00520); Fanconi-bickel syndrome (SMP00572); Fructose-1,6-diphosphatase deficiency (SMP00562); Glucose-6-phosphate dehydrogenase deficiency (SMP00518); Glycogen Storage Disease Type 1A (GSD1A) or Von Gierke Disease (SMP00374); Glycogen synthetase deficiency (SMP00552); Glycogenosis, Type IA. Von gierke disease (SMP00581); Glycogenosis, Type IB (SMP00573); Glycogenosis, Type IC (SMP00574); Glycogenosis, Type III. Cori disease, Debrancher glycogenosis (SMP00553); Glycogenosis, Type IV. Amylopectinosis, Anderson disease (SMP00554); Glycogenosis, Type VI. Hers disease (SMP00555); Glycogenosis, Type VII. Tarui disease (SMP00531); glycolysis; Glycolysis / Gluconeogenesis (map00010); Glycolysis / Gluconeogenesis (map00010); Glycolysis / Gluconeogenesis (map00010); Mucopolysaccharidosis VI. Sly syndrome (SMP00556); pentose phosphate pathway; Pentose phosphate pathway (map00030); Phosphoenolpyruvate carboxykinase deficiency 1 (PEPCK1) (SMP00560); Ribose-5-phosphate isomerase deficiency (SMP00519); Starch and Sucrose Metabolism (SMP00058); Starch and sucrose metabolism (map00500); Sucrase-isomaltase deficiency (SMP00557); Transaldolase deficiency (SMP00520); Triosephosphate isomerase (SMP00563); Warburg Effect (SMP00654)

Gene Ontology:
Biological process: negative regulation of cysteine-type endopeptidase activity involved in apoptotic process; humoral immune response; angiogenesis; aldehyde catabolic process; glycolysis; learning or memory; gluconeogenesis; small molecule metabolic process; negative regulation of neuron apoptotic process; methylglyoxal biosynthetic process; hemostasis; glucose 6-phosphate metabolic process
Cellular component: extracellular space; plasma membrane; nucleus; cytosol
Function: intramolecular oxidoreductase activity, interconverting aldoses and ketoses; isomerase activity; intramolecular oxidoreductase activity; glucose-6-phosphate isomerase activity; catalytic activity
Molecular function: intramolecular transferase activity; glucose-6-phosphate isomerase activity; monosaccharide binding
Process: metabolic process; small molecule metabolic process; alcohol metabolic process; monosaccharide metabolic process; hexose metabolic process; glucose metabolic process; gluconeogenesis; glucose catabolic process; glycolysis

References:
PMID 15489334, PMID 19608861, PMID 18669648, PMID 19690332, PMID 19413330, PMID 10727272, PMID 2387591, PMID 3352745, PMID 11004567, PMID 11437381, PMID 12163179, PMID 15637053, PMID 11371164, PMID 12054796, PMID 12777791, PMID 12573240, PMID 8499925, PMID 7989588, PMID 8822952, PMID 8822954, PMID 9446754, PMID 9856489